Viridiplantae: enzymatic reactions outside pathways, EC 3.2

Source: PlantCyc

Reactions:
- a 1,3-β-D-glucan + H2O => a 1,3-β-D-glucan + D-glucopyranose (EC 3.2.1.39; 3.2.1.39-RXN)
   enzyme: glucan endo-1,3-beta-D-glucosidase [Arabidopsis thaliana], encoded by AT5G42100
- a (1→4)-α-D-glucan + n H2O => n (1→4)-α-D-glucan (EC 3.2.1.1; ALPHA-AMYL-RXN)
   enzyme: alpha-amylase [Arabidopsis thaliana], encoded by AT1G69830, AT4G25000
- a levan + H2O => D-fructofuranose + a levan (EC 3.2.1.154; 3.2.1.154-RXN)
   enzyme: levanase [Arabidopsis thaliana], encoded by AT1G55120, AT5G11920
- an α-D-mannoside + H2O => α-D-mannopyranose + a non glycosylated sugar acceptor (EC 3.2.1.24; 3.2.1.24-RXN)
   enzyme: alpha-mannosidase [Arabidopsis thaliana], encoded by AT5G14950; located in Golgi apparatus; evidence: PMID 16460512. Note: This golgi-localized a-mannosidase II (GMII) enzyme appears to be involved in the formation of complex N-glycans in Arabidopsis. A purified recombinant enzyme is able to catalyze the removal of α1,3- and α1,6-mannosyl residues from the α1,6-mannose branch of N-glycans in vitro and there is evidence from mutants lacking this enzyme that it performs the same function in planta.
- a β-D-GlcNAc-(1→2)-α-D-Man-(1→3)-[α-D-Man-(1→3)-[α-D-Man-(1→6)]-α-D-Man-(1→6)]-[β-D-Xyl-(1→2)]-β-D-Man-(1→4)-β-D-GlcNAc-(1→4)-α-D-GlcNAc-N-Asn-[protein] + H2O => a β-D-GlcNAc-(1→2)-α-D-Man-(1→3)-[α-D-Man-(1→6)]-[β-D-Xyl-(1→2)]-β-D-Man-(1→4)-β-D-GlcNAc-(1→4)-β-D-GlcNAc-N-Asn-[protein] + α-D-mannopyranose (EC 3.2.1.114; RXN-19006)
   enzyme: mannosyl-oligosaccharide 1,3-1,6-α-mannosidase [Arabidopsis thaliana], encoded by AT5G14950; inhibited by swainsonine, Cu2+; located in Golgi apparatus; evidence: PMID 16460512. Note: This golgi-localized a-mannosidase II (GMII) enzyme appears to be involved in the formation of complex N-glycans in Arabidopsis. A purified recombinant enzyme is able to catalyze the removal of α1,3- and α1,6-mannosyl residues from the α1,6-mannose branch of N-glycans in vitro and there is evidence from mutants lacking this enzyme that it performs the same function in planta.
- Man5(GlcNAc)3-[protein] + 2 H2O => Man3(GlcNAc)3-[protein] + 2 α-D-mannopyranose (EC 3.2.1.114; 3.2.1.114-RXN)
   enzyme: mannosyl-oligosaccharide 1,3-1,6-alpha-mannosidase [Arabidopsis thaliana], encoded by AT5G14950; inhibited by Cu2+, swainsonine; located in Golgi apparatus; evidence: PMID 16460512. Note: This golgi-localized a-mannosidase II (GMII) enzyme appears to be involved in the formation of complex N-glycans in Arabidopsis. A purified recombinant enzyme is able to catalyze the removal of α1,3- and α1,6-mannosyl residues from the α1,6-mannose branch of N-glycans in vitro and there is evidence from mutants lacking this enzyme that it performs the same function in planta.
- an inulin + H2O => D-fructofuranose + an inulin (EC 3.2.1.153; 3.2.1.153-RXN)
   enzyme: inulinase [Arabidopsis thaliana], encoded by AT5G11920
- sucrose 6G-phosphate + H2O => β-D-glucose 6-phosphate + β-D-fructofuranose (EC 3.2.1; 3.2.1.26-RXN)
   enzyme: beta-fructofuranosidase [Arabidopsis thaliana], encoded by AT3G13790
- a (1,4)-α-glucan containing a (1→6)-α-D-glucan branch + H2O => 2 (1→4)-α-D-glucan (EC 3.2.1.68; 3.2.1.68-RXN)
   enzyme: isoamylase [Arabidopsis thaliana], encoded by AT2G39930. Note: ISA1 is an isoamylase in the model plant Arabidopsis thaliana col. ISA1 and ISA2 appear to play a role in starch biosynthesis whereas ISA3 seems to participate in starch degradation [PMID 15743447, 16495218]. isa1 mutants have an altered amylopectin structure and an increased level of an abnormal soluble polysaccharide called phytoglycogen [PMID 15849301, 15743447].
   enzyme: isoamylase [Arabidopsis thaliana], encoded by ISA3 (AT4G09020); evidence: PMID 16495218. Note: Isoamylase 3 (ISA3) is a debranching enzyme involved in starch degradation in the chloroplasts of Arabidopsis [PMID 16495218, 18815382]. In particular, this enzyme may play a role at the surface of starch granules within the chloroplasts based on the localization of GFP-tagged ISA3 to granule-like chloroplastic structures. The phenotypes associated with isa3 mutant plants further suggest a functional role for this enzyme in starch breakdown in planta, because isa3 mutants have elevated levels of leaf starch and a reduced rate of starch degradtion. In addition, the amylopectin fraction of their starch has a high number of short branches not seen in wild type plants.
- a β-D glucoside + H2O => a non glucosylated D-glucose acceptor + D-glucopyranose (EC 3.2.1.21; 3.2.1.21-RXN)
   enzyme: β-glucosidase [Arabidopsis thaliana], encoded by AT1G61820
   enzyme: beta-glucosidase [Arabidopsis thaliana], encoded by AT3G06510; evidence: PMID 12743031. Note: galactolipid:galactolipid galactosyltransferase (GGGT) activity, which is not detectable under normal growth conditions, was detected in the Arabidopsis tgd1 mutant. Under certain circumstances, plants can synthesize higher galactosylated forms of galactoglycerolipids. UDP-galactose is not the galactosyl donor. The galactosyl linkages are all in beta form.
   enzyme: beta-glucosidase [Arabidopsis thaliana], encoded by AT3G09260; located in endoplasmic reticulum
- cellulose + H2O => 2 cellodextrin (EC 3.2.1.4; RXN-2043)
   enzyme: 1,4-β-D-glucan 4-glucanohydrolase [Arabidopsis thaliana], encoded by KOR (AT5G49720); evidence: PMID 11351091. Note: The kor mutants accumulate less cellulose suggesting that endo-1,4-beta-glucanase is required for cellulose synthesis.
- a glycogen + H2O => a glycogen + D-glucopyranose (EC 3.2.1.3; 3.2.1.3-RXN)
   enzyme: Polycystic kidney and hepatic disease gene product fibrocystin [Chlamydomonas reinhardtii], encoded by PKHD1-1 (CHLREDRAFT_171165); evidence: PMID 15998802, 17932292. Note: Polycystic kidney and hepatic disease gene product fibrocystin, found in the flagellar proteome ProMEX peptides
- H2O + raucaffricine => vomilenine + D-glucopyranose (EC 3.2.1.125; RAUCAFFRICINE-BETA-GLUCOSIDASE-RXN)
   enzyme: raucaffricine glucosidase [Rauvolfia serpentina], encoded by RG; evidence: PMID 10975500. Note: Raucaffricine glucosidase was partially purified from Rauvolfia serpentina. Using the available partial polypeptide sequence, a cDNA clone of the enzyme has been isolated, heterologously expressed in E. coli, purified, and the enzyme activity was subsequently assayed. The enzyme has high substrate-specificity towards raucaffricine. Interestingly, strictosidine and its derivative 5 alpha-carboxystrictosidine are also accepted by the heterologously expressed enzyme. Raucaffricine glucosidase belongs to family 1 of glucosyl hydrolases.
- a large-branched glucan + n H2O => n+1 long-linear α-D-glucan (EC 3.2.1.41; RXN-1824)
   enzyme: alpha-1,6-glucanohydrolase [Arabidopsis thaliana], gene not recorded (protein debranching enzyme); located in chloroplast; evidence: PMID 9761796. Note: Debranching enzyme hydrolyzes the alpha (1,6) glucosidic linkages in starch. The Arabidopsis mutant dbe1 lacks a leaf chloroplast isoamylase-type debranching enzyme activity. The mutant plant accumulated and degraded starch at light- and dark-periods, respectively, as did the wild type plant. However, the level of starch accumulated during the day was dramatically reduced; whereas, phytoglycogen level was much higher than in the wild type plant. This suggested that DBE1 is involved in starch synthesis. The ability of the dbe1 mutant to hydrolyze the alpha (1,6) linkage of starch during dark period indicated that a yet uncharacterized pullulanase-type debranching enzyme in leaf chloroplast is responsible for starch degradation.
   enzyme: α-1,6-glucanohydrolase [Zea mays], gene not recorded (protein debranching enzyme); evidence: PMID 12615940, 10907795. Note: There are two types of debranching enzyme. Evidences of their involvement in both starch synthesis and starch degradation are present. In maize leaf, the pullulanase-type encoded by zpu-1 has a role in starch degradation. Mutants of the zpu1 gene accumulated starch at the end of dark period indicating of the involvement of ZPU1 in starch degradation. In maize endosperm, the isoamylase-type encoded by su-1 has a role in starch synthesis. Mutants of the su-1 gene accumulated less starch and instead accumulated phytoglycogen which is much more highly branched than amylopectin. A role of debranching enzyme in starch synthesis has been proposed to be either involved in the trimming of glycogen-like intermediate to produce amylopectin, or involved in the degradation of phytoglycogen which is a by-product of amylopectin.
   enzyme: pullulanase [Arabidopsis thaliana], encoded by AT5G04360
- a (1,5)-α-L-arabinan + H2O => α-L-arabinofuranose + a (1,5)-α-L-arabinan (EC 3.2.1.55; 3.2.1.55-RXN)
   enzyme: alpha-N-arabinofuranosidase//xylan 1,4-beta-xylosidase [Arabidopsis thaliana], encoded by AT1G68560
   enzyme: alpha-N-arabinofuranosidase [Arabidopsis thaliana], encoded by AT3G14050, AT5G49360
- a (1→4)-α-D-glucan + H2O => a (1→4)-α-D-glucan + β-maltose (EC 3.2.1.2; RXN-1827)
   enzyme: beta-amylase [Arabidopsis thaliana], encoded by BAM2 (AT4G00490), BAM5 (AT4G15210), BAM1 (AT3G23920)
   enzyme: 1,4-a-D-glucan maltohydrolase [Arabidopsis thaliana], encoded by BAM3 (AT4G17090); located in chloroplast stroma; evidence: PMID 17631522, 18390594, 10652124, 20192737. Note: β-amylase 3 (BAM3 / ct-BMY) is an exohydrolase which hydrolyzes the α-(1->4) glucosidic linkages of starch. It removes maltose units sequentially. BAM3 from Arabidopsis was the first leaf chloroplast β-amylase characterized. BAM3 expressed in E. coli has β-amylase activity [PMID 10652124, 18390594] and bam3 Arabidopsis mutants have reduced β-amylase activity and elevated starch levels. In addition, recombinant BAM3 is imported into the stroma of pea chloroplasts and a GFP-tagged version of BAM3 accumulates in Arabidopsis chloroplasts in vivo. In starch degradation, the presumed substrate for BAM3 is the exposed linear end of an amylopectin chain that has at least 4 glucose units, all of which are unphosphorylated. However, upstream of this exposed linear end there may still be phosphate groups and α-1,6-branch points in the amylopectin. BAM3 may then also act on the long-linear chains of maltose once they have been released from the starch granule by the activity of glucan phosphatase
- 4-methylumbelliferyl glucoside + H2O => 4-methylumbelliferone + D-glucopyranose (EC 3.2.1.21; RXN-10769)
   enzyme: 4-methylumbelliferyl-beta-D-glucopyranoside beta-glucosidase [Arabidopsis thaliana], encoded by BGLU44 (AT3G18080)
- digiproside + H2O => digitoxigenin + D-fucopyranose (EC 3.2.1; RXN-9826)
   enzyme: cardenolide β-D-fucohydrolase [Digitalis lanata], gene not recorded. Note: An enzyme with beta-D-fucohydrolase activity was detected and partially purified from young leaves of Digitalis lanata. This enzymes catalyzes the cleavage of D-fucose from digiproside to form digitoxigenin.
- an N-acetyl-β-D-hexosaminide + H2O => an N-acetyl-β-D-hexosamine + an alcohol (EC 3.2.1.52; 3.2.1.52-RXN)
   enzyme: beta-N-acetylhexosaminidase [Arabidopsis thaliana], encoded by AT1G65590, AT3G55260, AT1G05590
- a β-D-galactoside + H2O => a non galactosylated galactose acceptor + D-galactopyranose (EC 3.2.1.23; 3.2.1.23-RXN)
   enzyme: beta-galactosidase [Arabidopsis thaliana], encoded by AT5G63800
- a chitodextrin + n H2O => n+1 N,N'-diacetylchitobiose (EC 3.2.1.200; RXN-12309)
   enzyme: exochitinase [Arabidopsis thaliana], encoded by ChiC (AT4G19810); evidence: PMID 21390509, 15593128. Note: ChiC encodes a Class V chitinase that is a part of glycoside hydrolase family 18 based on CAZy groupings. Although plants do not produce chitin, they produce five classes of enzymes that act to hydrolyze the β-1,4-glycosidic linkages between N-acetyl-β-D-glucosamine (GlcNAc) residues in this polymer. Chitin is a constituent of fungal cell walls and insect exoskeletons, and chitinases may play a role in plant defense. The enzymatic activity of ChiC was tested using a truncated (aa 25-379) recombinant protein harvested from E.coli. The first 24 amino acids are predicted to be a signal peptide that would direct the protein into the secretory system in Arabidopsis thaliana col cells. Supporting this prediction, ChiC has been detected in cell wall apoplastic fluid. ChiC also contains three putative N-linked glycosylation sites at amino acids 87, 112, and 307. Based on in vitro assays with model oligoGlcNAc substrates, ChiC showed predominantly exo-chitinase activity, though it had a slight endo-splitting activity, too. The enzyme appears to have a preference for hydrolyzing the second glycosidic linkage from the non-reducing end of (GlcNAc)6 and (GlcNAc)5 substrates. However, it will also cut in the middle of (GlcNAc)6 to produce low levels of (GlcNAc)3 in vitro. ChiC appears to be expressed at low levels under normal conditions. However, RT-PCR experiments demonstrate that ChiC transcript levels are increased in response to abscisisc acid, jasmonic acid, and NaCl stress. Microarray results also suggest that transcript levels rise in response to osmotic stress, two fungal pathogens, a bacterial pathogen, and the elicitor flagellin..
- H2O + methyl-2-α-L-fucopyranosyl-β-D-galactoside => L-fucopyranose + methyl-β-D-galactoside (EC 3.2.1.63; 12-ALPHA-L-FUCOSIDASE-RXN)
   enzyme: 1,2-alpha-L-fucosidase [Arabidopsis thaliana], encoded by AT4G34260
- starch + n H2O => a large-branched glucan (EC 3.2.1.1; RXN-1823)
   enzyme: 1,4-a-D-glucan glucanohydrolase [Hordeum vulgare], encoded by G-1561; evidence: PMID 2258050. Note: The AMY1 and AMY2 proteins are synthesized in barley seed aleurone layer and secreted towards the endosperm where starch degradation occurs. The synthesis of AMY1 and AMY2 is induced by gibberellic acid. When AMY1 and AMY2 were expressed in yeast, AMY1 was the dominantly secreted one.
   enzyme: alpha-amylase [Arabidopsis thaliana], encoded by AT1G69830, AT4G25000
   enzyme: 1,4-α-D-glucan glucanohydrolase [Hordeum vulgare], gene not recorded (protein α-amylase); evidence: PMID 2258050. Note: The AMY1 and AMY2 proteins are synthesized in barley seed aleurone layer and secreted towards the endosperm where starch degradation occurs. The synthesis of AMY1 and AMY2 is induced by gibberellic acid. When AMY1 and AMY2 were expressed in yeast, AMY1 was the dominantly secreted one.
- an inulin + H2O => a fructooligosaccharide + D-fructofuranose (EC 3.2.1.7; 3.2.1.7-RXN)
   enzyme: inulinase [Arabidopsis thaliana], encoded by AT5G11920
- β-D-cellobiose + H2O => 2 D-glucopyranose (EC 3.2.1.21; RXN-10773)
   enzyme: cellobiose glucosidase [Arabidopsis thaliana], encoded by BGLU44 (AT3G18080)
- a maltooligosyl-trehalose + H2O => a maltodextrin + α,α-trehalose (EC 3.2.1.141; 3.2.1.141-RXN)
   enzyme: alpha-amylase [Arabidopsis thaliana], encoded by AT1G69830, AT4G25000
- an α-L-fucoside + H2O => an alcohol + L-fucopyranose (EC 3.2.1.51; ALPHA-L-FUCOSIDASE-RXN)
   enzyme: α-fucosidase [Arabidopsis thaliana], encoded by FXG1 (AT1G67830); evidence: PMID 16267099, 11788770. Note: The Arabidopsis thaliana gene FXG1 encodes a protein with α-fucosidase activity. The protein was heterologously expressed in Pichia pastoris where its activity was assessed on 2'-fucosyl-lactitol. AtFXG1 was able to remove the t-fucosyl residues of XXFG xyloglucan oligosaccharides.
   enzyme: α-fucosidase [Arabidopsis thaliana], encoded by FUC1 (AT2G28100); evidence: PMID 11788770. Note: The Arabidopsis thaliana gene FUC1 encodes a protein with α-fucosidase activity. The protein was heterologously expressed in Pichia pastoris where its activity was assessed on 2'-fucosyl-lactitol. AtFUC1 was not able to act on XXFG substrates, at least when heterologously expressed in Pichia pastoris. The enzyme has been postulated to act on fucosylated substrates other than xyloglucan oligosaccharides.
- H2O + a thioglucoside <=> a thiol + a sugar (EC 3.2.1.147; 3.2.1.147-RXN)
   enzyme: thioglucosidase [Arabidopsis thaliana], encoded by TGG2 (AT5G25980), TGG1 (AT5G26000); evidence: PMID 16640593. Note: The Arabidopsis genome has a family of six myrosinase genes. Myrosinase function is only known for TGG1 and TGG2. TGG1 and TGG2 appear to be functionally redundant. Single mutation of either one of them does not show any difference from the wild type plants in glucosinolate breakdown, when induced by tissue damage. However, double mutant of TGG1 and TGG2 has undetectable myrosinase activity. The developmental decreases of glucosinolate during senescence and germination are independent of TGG1 and TGG2. The Arabidopsis TGG1 and TGG2 myrosinases are soluble proteins.
- a (1→4)-α-D-glucan + H2O => a (1→4)-α-D-glucan + D-glucopyranose (EC 3.2.1.20; MALTODEXGLUCOSID-RXN)
   enzyme: alpha-glucosidase [Arabidopsis thaliana], encoded by AT1G67490
- 3'-dehydrolactose + H2O => 3-keto-β-D-galactose + D-glucopyranose (EC 3.2.1; KETOLACTOSE-RXN)
   enzyme: beta-galactosidase [Arabidopsis thaliana], encoded by AT5G63800
- a homogalacturonan + H2O => a homogalacturonan + a homogalacturonan (EC 3.2.1.15; RXN-2103)
   enzyme: polygalacturonase [Arabidopsis thaliana], encoded by QRT3 (AT4G20050)
   enzyme: poly(1,4-a-D-galacturonide) glycanohydrolase [Solanum lycopersicum], gene not recorded (protein polygalacturonase); located in cell wall (sensu Viridiplantae); evidence: PMID 1392611. Note: The tomato polygalacturonase is composed of a catalytic subunit (encoded by the gene PG) and a tightly associated beta subunit. The proposed function of the beta subunit is to assist in the localization of the catalytic subunit to specific areas of the cell wall, and/or activation of the catalytic subunit.
- a levan + n H2O => n fructooligosaccharide (EC 3.2.1.65; 3.2.1.65-RXN)
   enzyme: levanase [Arabidopsis thaliana], encoded by AT1G55120, AT5G11920
- a long-linear α-D-glucan + n H2O => a linear malto-oligosaccharide (EC 3.2.1; RXN-1825)
   enzyme: 1,4-α-D-glucan glucanohydrolase [Hordeum vulgare], encoded by G-1561; evidence: PMID 2258050. Note: The AMY1 and AMY2 proteins are synthesized in barley seed aleurone layer and secreted towards the endosperm where starch degradation occurs. The synthesis of AMY1 and AMY2 is induced by gibberellic acid. When AMY1 and AMY2 were expressed in yeast, AMY1 was the dominantly secreted one.
   enzyme: alpha-amylase [Arabidopsis thaliana], encoded by AT1G69830, AT4G25000
- a glycogen + n H2O => n maltodextrin (EC 3.2.1.68; RXN-4301)
   enzyme: isoamylase [Arabidopsis thaliana], encoded by AT2G39930. Note: ISA1 is an isoamylase in the model plant Arabidopsis thaliana col. ISA1 and ISA2 appear to play a role in starch biosynthesis whereas ISA3 seems to participate in starch degradation [PMID 15743447, 16495218]. isa1 mutants have an altered amylopectin structure and an increased level of an abnormal soluble polysaccharide called phytoglycogen [PMID 15849301, 15743447].
- a (1→4)-α-D-glucan + n H2O => a (1→4)-α-D-glucan + maltohexaose (EC 3.2.1.1; RXN0-5181)
   enzyme: alpha-amylase [Arabidopsis thaliana], encoded by AT1G69830, AT4G25000
